# fructan degradation locus of Eubacterium rectale ATCC 33656  (PUL0634)

Experimentally studied polysaccharide utilization locus (dbCAN-PUL).
Substrate: fructan
Direction: degradation
Organism: Eubacterium rectale ATCC 33656 
Genome: NC_012781.1, 236959-244278
Loci: EUBREC_RS01145-EUBREC_RS01170 (EUBREC_0253-EUBREC_0258)
Evidence: recombinant protein expression
PMID: 33439065
CAZyme families: GH32
Paper: Characterization of fructooligosaccharide metabolism and fructooligosaccharide-degrading enzymes in human commensal butyrate producers. 33439065, Gut Microbes. 2021 Jan-Dec;13(1):1-20. doi: 10.1080/19490976.2020.1869503.

Butyrate produced by gut microbiota has multiple beneficial effects on host health, and oligosaccharides derived from host diets and glycans originating from host mucus are major sources of its production. A significant reduction of butyrate-producing bacteria has been reported in patients with inflammatory bowel diseases and colorectal cancers. Although gut butyrate levels are important for host health, oligosaccharide metabolic properties in butyrate producers are poorly characterized. We studied the metabolic properties of fructooligosaccharides (FOSs) and other prebiotic oligosaccharides (i.e. raffinose and xylooligosaccharides; XOSs) in gut butyrate producers. 1-Kestose (kestose) and nystose, FOSs with degrees of polymerization of 3 and 4, respectively, were also included. Fourteen species of butyrate producers were divided into four groups based on their oligosaccharide metabolic properties, which are group A (two species) metabolizing all oligosaccharides tested, group F (four species) metabolizing FOSs but not raffinose and XOSs, group XR (four species) metabolizing XOSs and/or raffinose but not FOSs, and group N (four species) metabolizing none of the oligosaccharides tested. Species assigned to groups A and XR are rich glycoside hydrolase (GH) holders, whereas those in groups F and N are the opposite. In total, 17 enzymes assigned to GH32 were observed in nine of the 14 butyrate producers tested, and species that metabolized FOSs had at least one active GH32 enzyme. The GH32 enzymes were divided into four clusters by phylogenetic analysis. Heterologous gene expression analysis revealed that the GH32 enzymes in each cluster had similar FOS degradation properties within clusters, which may be linked to the conservation/substitution of amino acids to bind with substrates in GH32 enzymes. This study provides important knowledge to understand the impact of FOS supplementation on the activation of gut butyrate producers. Abbreviations: SCFA, short chain fatty acid; FOS, fructooligosaccharide; XOS, xylooligosaccharide; CAZy, Carbohydrate Active Enzymes; CBM, carbohydrate-binding module; PUL, polysaccharide utilization locus; S6PH sucrose-6-phosphate hydrolase.

Genes in order:

EUBREC_RS01145, 1-1026 (-): transcription factor, LacI,DBD-SUPERFAMILY + 0036955
EUBREC_RS01150, 1193-2107 (+): transporter, TC 3.A.1.1.10
EUBREC_RS01155, 2120-3022 (+): transporter, TC 3.A.1.1.29
EUBREC_RS01160, 3043-4731 (+): ABC transporter substrate-binding protein
EUBREC_RS01165, 4787-6250 (+): CAZyme, GH32
EUBREC_RS01170, 6373-7320 (+): signal transduction protein, PfkB